Diseases associated with O-glycosylation of proteins

Organism: Homo sapiens
Source: Reactome R-HSA-3906995

Parent pathway: Diseases of glycosylation
Child pathways:
- Defective C1GALT1C1 causes TNPS
- Defective LARGE causes MDDGA6 and MDDGB6
- Defective LFNG causes SCDO3
- Defective POMT2 causes MDDGA2, MDDGB2 and MDDGC2
- Defective GALNT3 causes HFTC
- Defective POMT1 causes MDDGA1, MDDGB1 and MDDGC1
- Defective POMGNT1 causes MDDGA3, MDDGB3 and MDDGC3
- Defective B3GALTL causes PpS
- Defective GALNT12 causes CRCS1

Glycosylation is the most abundant modification of proteins, variations of which occur in all living cells. Glycosylation can be further categorized into N-linked (where the oligosaccharide is conjugated to Asparagine residues) and O-linked glycosylation (where the oligosaccharide is conjugated to Serine, Threonine and possibly Tyrosine residues). Within the family of O-linked glycosylation, the oligosaccharides attached can be further categorized according to their reducing end residue: GalNAc (often described as mucin-type, due to the abundance of this type of glycosylation on mucins), Mannose and Fucose. This section reviews currently known congenital disorders of glycosylation associated with defects of protein O-glycosylation (Cylwik et al. 2013, Freeze et al. 2014).
Evidence (PubMed): 24051442, 24507773

Members (sub-pathways included) (71): ADAMTS1, ADAMTS10, ADAMTS12, ADAMTS13, ADAMTS14, ADAMTS15, ADAMTS16, ADAMTS17, ADAMTS18, ADAMTS19, ADAMTS2, ADAMTS20, ADAMTS3, ADAMTS4, ADAMTS5, ADAMTS6, ADAMTS7, ADAMTS8, ADAMTS9, ADAMTSL1, ADAMTSL2, ADAMTSL3, ADAMTSL4, ADAMTSL5, B3GLCT, B4GAT1, C1GALT1, C1GALT1C1, CFP, DAG1, GALNT12, GALNT3, LARGE1, LFNG, MUC1, MUC12, MUC13, MUC15, MUC16, MUC17, MUC19, MUC2, MUC20, MUC21, MUC3A, MUC3B, MUC4, MUC5AC, MUC5B, MUC6, MUC7, MUCL1, NOTCH1, NOTCH2, NOTCH3, NOTCH4, POMGNT1, POMT1, POMT2, SBSPON, SEMA5A, SEMA5B, SPON1, SPON2, SSPOP, THBS1, THBS2, THSD1, THSD4, THSD7A, THSD7B